Pathway: protein lipoylation via endogenous pathway
Organism: Culex quinquefasciatus (Southern house mosquito) (Culex pungens)

Class: Protein modification

Sub-pathway: protein N(6)-(lipoyl)lysine from octanoyl-[acyl-carrier-protein]
Step 2 of 2: Lipoyl synthase, mitochondrial, gene CPIJ004250, UniProt B0WAU6, EC 2.8.1.8
  [[Fe-S] cluster scaffold protein carrying a second [4Fe-4S](2+) cluster] + N(6)-octanoyl-L-lysyl-[protein] + 2 oxidized [2Fe-2S]-[ferredoxin] + 2 S-adenosyl-L-methionine + 4 H(+) = [[Fe-S] cluster scaffold protein] + N(6)-[(R)-dihydrolipoyl]-L-lysyl-[protein] + 4 Fe(3+) + 2 hydrogen sulfide + 2 5'-deoxyadenosine + 2 L-methionine + 2 reduced [2Fe-2S]-[ferredoxin] [RHEA:16585]
  Cofactors: [4Fe-4S] cluster
  Location: Mitochondrion
  Function: Catalyzes the radical-mediated insertion of two sulfur atoms into the C-6 and C-8 positions of the octanoyl moiety bound to the lipoyl domains of lipoate-dependent enzymes, thereby converting the octanoylated domains into lipoylated derivatives.
  Evidence for the pathway: by sequence model
